Caption: Genes highlighted are those identified in chia in the present study.
Paper: Exploring Triacylglycerol Biosynthetic Pathway in Developing Seeds of Chia (Salvia hispanica L.): A Transcriptomic Approach. Sreedhar R. V., et al. PLoS One. 2015;10(4):e0123580. PMC4395390, F2
Pathway figure: Exploring Triacylglycerol Biosynthetic Pathway in Developing Seeds of Chia (Salvia hispanica L.): A Transcriptomic Approach
